Pathway figure: Chemical synthesis pathway of DHM2EQ
Paper: Secondary Metabolites of the Genus Amycolatopsis: Structures, Bioactivities and Biosynthesis. Zhiqiang Song, et al. Molecules. 2021 Apr;26(7):1884. PMC8037709, F13

Caption: The chemical synthesis pathway of DHM2EQ [].
